NSF (N-ethylmaleimide-sensitive factor)
Signalling relations curated in SPIKE. Organism: Homo sapiens.

Upstream: ATM regulates (effect not stated) NSF by phosphorylation. Shelly
Interacts with: NAPG (IP) [PMID 20562859]; NEK6 (Y2H) [PMID 17145710]; SAP18 (IP) [PMID 17353931]; STX6 (IP) [PMID 20562859]; NAPA (IP) [PMID 20562859]; GOSR1 (IP) [PMID 20562859]; LUC7L2 (IP) [PMID 16169070]; STX5 (IP) [PMID 20562859]; CD28 [PMID 11680900]; CEP126 (Y2H) [PMID 16169070, 17145710]; GABBR1 [PMID 16724110]; FUNDC2 (IP) [PMID 16169070]; GABBR2 [PMID 16724110]; STX12 (IP) [PMID 20562859]; ERG28 (IP) [PMID 16169070]; APP (Y2H) [PMID 17145710]; RGS20 (IP) [PMID 17353931]; RPLP1 (IP) [PMID 16169070]; GRIA2 (IP) [PMID 16724110]; STX7 (IP) [PMID 20562859]; RAB24 (IP) [PMID 20562859]; VTI1B (IP) [PMID 20562859]; EIF3E (IP) [PMID 16169070]; SCFD1 (IP) [PMID 20562859]; CSNK1G3 (IP) [PMID 20562859]
Interacts with: SNAP29 (IP) [PMID 20562859]; STX8 (IP) [PMID 20562859]; SEC22B (IP) [PMID 20562859]; SNAP23 (IP) [PMID 20562859]